1-O-hexadecylglycerone 3-phosphate (cpd40870) in ModelSEED biochemistry

formula C19H37O6P, charge -2; SMILES CCCCCCCCCCCCCCCCOCC(=O)COP(=O)([O-])[O-]; InChIKey KFZPNXQHABIFMZ-UHFFFAOYSA-L

Synonyms: 1-hexadecyl-DHAP(2-); 1-hexadecyldihydroxyacetone 3-phosphate(2-); 3-(hexadecyloxy)-2-oxopropyl phosphate

ChEBI 77429

Formed in:
- Hexadecanol + Palmitoylglycerone phosphate <=> H+ + Palmitate + 1-O-hexadecylglycerone 3-phosphate (rxn51223)
- Hexadecanol + Stearoylglycerone phosphate <=> H+ + ocdca + 1-O-hexadecylglycerone 3-phosphate (rxn51233)
- Hexadecanol + Acylglycerone phosphate <=> Carboxylic acid + 1-O-hexadecylglycerone 3-phosphate (rxn51282)
Consumed in:
- NADPH + H+ + 1-O-hexadecylglycerone 3-phosphate <=> NADP + 1-O-hexadecyl-sn-glycero-3-phosphate (rxn51283)